Organism: Lactobacillus delbrueckii subsp. bulgaricus ATCC BAA-365
Source: RegPrecise 3
Regulator type: RNA regulatory element
Size: 1 genes in 1 operons
Method: comparative genomics reconstruction; positions are relative to the first gene's start codon

Regulated operons:
Operon rpsO
  Element: GTGAACCCCGGACGT... at -82 (score 14.1)
  rpsO (LBUL_0706): SSU ribosomal protein S15p (S13e)

Regulon: S15 regulon
Biological process: Ribosome biogenesis
Regulator family: RF00114
Regulog: S15 - Lactobacillaceae
